A human network variation map (an asterisk marks a variant)

Members:
- AVP-V2R-PKA signaling pathway (N00915): AVP -> AVPR2 -> GNAS -> ADCY3/6/9 -> cAMP -> PKA -> AQP2

The map described above: AVP signaling
KEGG network variation map nt06326, Homo sapiens
Category: Pathway view; Endocrine system
